# NRL
Organism: Homo sapiens
Identifier: P54845
Protein name: Neural retina-specific leucine zipper protein

Regulation collected from pathway and interaction resources:
- FIZ1 (Flt3-interacting zinc finger protein 1) activates (majority of sources) or inhibits NRL [HPRD, Lit-BM-17, SIGNOR, Wang; PMID 12566383]
- FOXP3 (Forkhead box protein P3) regulates transcription of NRL [HTRIdb; PMID 20554955]
- Binding partners, no direction known: CRX [HINT, HPRD; PMID 10887186, 25703721, 9390516]

Intercellular roles and location: intracellular